Caption: L-arginine/NO/cGMP/KATP pathway in pain management, its modulation by phytochemicals. This figure illustrates the involvement of the L-arginine/NO/cGMP/KATP pathway in pain, and the modulatory role of phytochemicals. Activation of nNOS via NMDA receptor–mediated Ca2+ influx stimulates NO production. NO activates sGC, increasing cGMP levels, which influence KATP channel activity. This cascade modulates neurotransmitter release—including GLU, SP, and CGRP—and contributes to neuronal hyperpolarization and analgesic responses. Dysregulation of this pathway contributes to neuroinflammation, glial activation, and central sensitization within the dorsal horn and brain regions involved in pain perception. Peripheral nociceptor sensitization and enhanced glutamatergic transmission exacerbate neuropathic pain. Phytochemical modulation: Phytochemicals can attenuate NF-κB activation, oxidative stress, and inflammatory signaling, thereby reducing hypernociception and neuropathic pain. They may also modulate the glutamatergic system and enhance opioid receptor–mediated antinociception, offering potential non-opioid strategies for pain management. cGMP: Cyclic Guanosine Monophosphate, CGRP: Calcitonin Gene-Related Peptide, NF-κB: Nuclear Factor Kappa B, NMDA: N-Methyl-D-Aspartate, NO: Nitric Oxide, nNOS: Neuronal Nitric Oxide Synthase, sGC: Soluble Guanylate Cyclase, SP: Substance P. Figures were Created by Canva
Paper: Targeting L-arginine/NO/cGMP/KATP pathway by phytochemicals: therapeutic applications and clinical perspectives. Seyede Zahra Hosseini, et al. Front Pharmacol. 2025 Nov 28;16(NA). PMC12698475, F3
Pathway figure: L-arginine/NO/cGMP/KATP pathway in pain management, its modulation by phytochemicals
